One subsystem of iCBG21FR (BioModels MODEL2102050001), a genome-scale metabolic model of Corynebacterium glutamicum ATCC 13032: 10 reactions and 5 genes.

1. N-Acetyl-D-glucosamine transport via PEP:Pyr PTS
   N-Acetyl-D-glucosamine [extracellular space] + Phosphoenolpyruvate [cytosol] -> Pyruvate [cytosol] + N-Acetyl-D-glucosamine 6-phosphate [cytosol]
   Genes: lcl_NC_006958_1_prot_WP_011014763_1_1832

2. D-fructose transport via PEP:Pyr PTS
   Phosphoenolpyruvate [cytosol] + D-Fructose [extracellular space] -> Pyruvate [cytosol] + D-Fructose 1-phosphate [cytosol]
   Genes: lcl_NC_006958_1_prot_WP_011014763_1_1832 or lcl_NC_006958_1_prot_WP_011014766_1_1835 or (lcl_NC_006958_1_prot_WP_011014763_1_1832 and lcl_NC_006958_1_prot_WP_011014766_1_1835)

3. Fructose-1-phosphate kinase, EC 2.7.1.56
   ATP + D-Fructose 1-phosphate -> D-Fructose 1,6-bisphosphate + H+ + ADP  (cytosol)
   Genes: lcl_NC_006958_1_prot_WP_011014765_1_1834

4. D-fructose transport via PEP:Pyr PTS (periplasm)
   Phosphoenolpyruvate [cytosol] + D-Fructose [periplasm] -> Pyruvate [cytosol] + D-Fructose 1-phosphate [cytosol]
   Genes: lcl_NC_006958_1_prot_WP_011014766_1_1835

5. D-glucosamine transport via PEP:Pyr PTS
   D-Glucosamine [extracellular space] + Phosphoenolpyruvate [cytosol] -> Pyruvate [cytosol] + D-Glucosamine 6-phosphate [cytosol]
   Genes: lcl_NC_006958_1_prot_WP_011014763_1_1832

6. D-glucose transport via PEP:Pyr PTS
   D-Glucose [extracellular space] + Phosphoenolpyruvate [cytosol] -> Pyruvate [cytosol] + D-Glucose 6-phosphate [cytosol]
   Genes: lcl_NC_006958_1_prot_WP_011014763_1_1832

7. D-mannose transport via PEP:Pyr PTS
   Phosphoenolpyruvate [cytosol] + D-Mannose [extracellular space] -> Pyruvate [cytosol] + D-Mannose 6-phosphate [cytosol]
   Genes: lcl_NC_006958_1_prot_WP_011014763_1_1832

8. Phosphofructokinase, EC 2.7.1.11
   D-Fructose 6-phosphate + ATP -> D-Fructose 1,6-bisphosphate + H+ + ADP  (cytosol)
   Genes: lcl_NC_006958_1_prot_WP_011014765_1_1834 or lcl_NC_006958_1_prot_WP_011265707_1_1214

9. Sucrose transport via PEP:Pyr PTS
   Phosphoenolpyruvate [cytosol] + Sucrose [extracellular space] -> Sucrose 6-phosphate [cytosol] + Pyruvate [cytosol]
   Genes: lcl_NC_006958_1_prot_WP_011014763_1_1832 or lcl_NC_006958_1_prot_WP_011015272_1_2520

10. Trehalose transport via PEP:Pyr PTS, EC 2.7.1.69
   Trehalose [extracellular space] + Phosphoenolpyruvate [cytosol] -> Pyruvate [cytosol] + Alpha,alpha'-Trehalose 6-phosphate [cytosol]
   Genes: lcl_NC_006958_1_prot_WP_011014763_1_1832 and lcl_NC_006958_1_prot_WP_011015272_1_2520

Genes: lcl_NC_006958_1_prot_WP_011014763_1_1832, lcl_NC_006958_1_prot_WP_011014765_1_1834, lcl_NC_006958_1_prot_WP_011014766_1_1835, lcl_NC_006958_1_prot_WP_011265707_1_1214, lcl_NC_006958_1_prot_WP_011015272_1_2520

Subsystem: G cgb02060